Schematic illustration revealing the anti-inflammatory effects of gApN on microglia
Globular Adiponectin Limits Microglia Pro-Inflammatory Phenotype through an AdipoR1/NF-κB Signaling Pathway. Sarah Nicolas, et al. Front Cell Neurosci. 2017;11:352. PMC5694456, F9

Automatic matches of the figure's words to Homo sapiens gene names (unchecked): ADIPOR1, TNF, IL1B
